Organism: Homo sapiens

Receptors in cell-cell communication lists:
1. MTNR1B (Melatonin receptor type 1B): listed by HPMR (via LIANA), OmniPath ligrecextra; PMID 26484897
2. MTNR1A (Melatonin receptor type 1A): listed by OmniPath ligrecextra; PMID 26484897

Ligand: ASMT
Protein name: Acetylserotonin O-methyltransferase